adenosylcobalamin 5'-phosphate (cpd22240) in ModelSEED biochemistry

formula C72H99CoN18O20P2-3, charge -3, mass 1660.0; SMILES CC1=C2[N]3[C@@H]4[C@H](CC(N)=O)[C@@]2(C)CCC(=O)NC[C@@H](C)OP(=O)([O-])O[C@H]2[C@@H](O)[C@H](O[C@@H]2COP(=O)([O-])[O-])n2c[n](c5cc(C)c(C)cc52)[Co-3]325([CH2][C@H]3O[C@@H](n6cnc7c(N)ncnc76)[C@H](O)[C@@H]3O)[N+]3=C1[C@@H](CCC(N)=O)C(C)(C)C3=CC1=[N+]2C(=C(C)C2=[N+]5[C@]4(C)[C@@](C)(CC(N)=O)[C@@H]2CCC(N)=O)[C@@](C)(CC(N)=O)[C@@H]1CCC(N)=O; InChIKey ZKESCEDFYCGFMC-OUCXYWSSSA-J

Synonyms: adenosylcob(III)alamin 5'-phosphate

MetaCyc ADENOSYLCOBALAMIN-5-P; ChEBI 60493

Formed in:
- alpha-Ribazole 5'-phosphate + Adenosylcobinamide-GDP <=> 2 H+ + GMP + adenosylcobalamin 5'-phosphate (rxn19319, EC 2.7.8.26)
- H+ + alpha-Ribazole 5'-phosphate + Coalpha-[alpha-(adenin-7-yl)]-Cobeta-adenosylcobamide <=> Adenosine + adenosylcobalamin 5'-phosphate (rxn57177)
Consumed in:
- H2O + adenosylcobalamin 5'-phosphate <=> Phosphate + Calomide (rxn25133, EC 3.1.3.73)
- H2O + adenosylcobalamin 5'-phosphate <=> Phosphate + adenosylcob(III)alamin (rxn49953)